Chorismate synthase (gene AROC, UniProt A7H5Y1, HMDBP12887); also called CS, 5-enolpyruvylshikimate-3-phosphate phospholyase

Organism: Campylobacter jejuni subsp. doylei 269.97
EC: 4.2.3.5
Specific function: Catalyzes the anti-1,4-elimination of the C-3 phosphate and the C-6 proR hydrogen from 5-enolpyruvylshikimate-3-phosphate (EPSP) to yield chorismate, which is the branch point compound that serves as the starting substrate for the three terminal pathways of aromatic amino acid biosynthesis. This reaction introduces a second double bond into the aromatic ring system.
Domains: Chorismate_synt (PF01264)

Associated metabolites
D-Erythrose

Pathways
Biosynthesis of amino acids (map01230); Biosynthesis of secondary metabolites (map01110); chorismate biosynthesis; Phenylalanine, tyrosine and tryptophan biosynthesis (map00400)

Gene Ontology
Biological process: cellular amino acid biosynthetic process; aromatic amino acid family biosynthetic process; chorismate biosynthetic process
Molecular function: chorismate synthase activity